beta-D-Galactosyl-1,4-N-acetyl-D-glucosaminyl-R (cpd11729) in ModelSEED biochemistry

formula C14H24NO11R, charge 0, mass 383.0; SMILES *O[C@@H]1O[C@H](CO)[C@@H](O[C@@H]2O[C@H](CO)[C@H](O)[C@H](O)[C@H]2O)[C@H](O)[C@H]1NC(C)=O

Synonyms: beta-D-Galactosyl-(1->4)-N-acetyl-D-glucosaminyl-R; beta-D-Galactosyl-(1->4)-beta-N-acetyl-D-glucosaminyl-R; beta-D-galactosyl-(1,4)-N-acetyl-D-glucosaminyl-R

KEGG C00694

Consumed in:
- UDP-N-acetylglucosamine + beta-D-Galactosyl-1,4-N-acetyl-D-glucosaminyl-R <=> UDP + H+ + N-Acetyl-beta-D-glucosaminyl-1,3-beta-D-galactosyl-1,4-N-acetyl-D- glucosaminyl-R (rxn06242, EC 2.4.1.149)
- UDP-N-acetylglucosamine + beta-D-Galactosyl-1,4-N-acetyl-D-glucosaminyl-R <=> UDP + H+ + N-Acetyl-beta-D-glucosaminyl-1,6-beta-D-galactosyl-1,4-N-acetyl-D- glucosaminyl-R (rxn06243, EC 2.4.1.150)
- UDP-galactose + beta-D-Galactosyl-1,4-N-acetyl-D-glucosaminyl-R <=> UDP + H+ + alpha-D-Galactosyl-1,3-beta-D-galactosyl-1,4-N-acetyl-D- glucosaminyl-R (rxn06244, EC 2.4.1.87)